A KEGG ortholog group

Diseases
Disorders of innate immunity (H02525)

Functional classification
KEGG Orthology (KO) > Brite Hierarchies > Protein families: genetic information processing > DNA replication proteins
DNA replication proteins > Eukaryotic type > DNA Replication Initiation Factors > Other initiation factors

The ortholog described above: minichromosome maintenance protein 10
KEGG ortholog K10736
Symbol: MCM10

Genes in model organisms
Homo sapiens (human): MCM10
Mus musculus (house mouse): Mcm10
Drosophila melanogaster (fruit fly): Mcm10
Caenorhabditis elegans (nematode): mcm-10
Saccharomyces cerevisiae (budding yeast): MCM10
Arabidopsis thaliana (thale cress): MCM10
Rattus norvegicus (rat): Mcm10
Danio rerio (zebrafish): mcm10
Schizosaccharomyces pombe (fission yeast): cdc23
Oryza sativa japonica (Japanese rice): 4347720

References
Warren EM et al. Physical interactions between Mcm10, DNA, and DNA polymerase alpha. J Biol Chem 284:24662-72 (2009) doi:10.1074/jbc.M109.020438
Fien K and Hurwitz J. Fission yeast Mcm10p contains primase activity. J Biol Chem 281:22248-60 (2006) doi:10.1074/jbc.M512997200
